Pentraxin 3: a powerful orchestrator in urinary tract infection
Pentraxin 3: a powerful orchestrator in urinary tract infection. Cheng Qiu, et al. Nanotheranostics. 2021;5(4):445-447. PMC8156218, F1

The role of PTX3 in urinary tract infection. In the early phase of urinary tract infection, E.coli stimulates neutrophils releasing vesicles which enter the extracellular environment and release of PTX3. One part of PTX3 participate in constructing extracellular DNA fibrillary networks. Additional part of PTX3 inhibit neutrophils binding P-selectin and combine with E.coli to promote the processes of microbial recognition, phagocytosis, phagosome maturation, as well as complement cascade activation, so do PTX3 produced by the urothelial cells via the TLR4/MyD88/NF-κB signaling pathway.

Automatic matches of the figure's words to Homo sapiens gene names (unchecked): PTX3, MYD88, TLR4
